EC 2.7.7.24, glucose-1-phosphate thymidylyltransferase (SABIO-RK enzyme)
Other names: dTTP:alpha-D-glucose-1-phosphate thymidylyltransferase; glucose 1-phosphate thymidylyltransferase; dTDP-glucose synthase; dTDP-glucose pyrophosphorylase; thymidine diphosphoglucose pyrophosphorylase; thymidine diphosphate glucose pyrophosphorylase; TDP-glucose pyrophosphorylase
Class: Transferases > Transferring phosphorous-containing groups > Nucleotidyltransferases

Reactions measured:
- D-Glucose 1-phosphate + dTTP <-> Diphosphate + dTDPglucose
- alpha-D-Glucose 1-phosphate + dTTP <-> Diphosphate + dTDP-D-glucose